# Bacillus phage ParB-like partition nuclease
KEGG ortholog K27464
